Subunit: SNTB2
Organism: Homo sapiens

Complexes listed under this subunit:
- SNTB2 x4 [PDB; PDB:2vrf]